histamine degradation

Organisms with evidence: Homo sapiens, Sus scrofa, Rattus norvegicus
Source: MetaCyc
The source copy stores no step order; order and directions below are inferred from shared metabolites.

Reactions in order:
1. histamine + H2O + oxygen => imidazole acetaldehyde + ammonium + hydrogen peroxide (EC 1.4.3.22; RXN-9600)
   enzyme: histaminase [Homo sapiens], encoded by ABP1 (P19801); located in peroxisome
   enzyme: histamine oxidase [Sus scrofa], encoded by ABP1 (Q9TRC7); cofactors: topaquinone, Cu2+
2. imidazole acetaldehyde + H2O + NAD+ => 4-imidazoleacetate + NADH + 2 H+ (EC 1.2.1.3; RXN-10089)
   enzyme: imidazole acetaldehyde reductase, gene not recorded
3. S-adenosyl-L-methionine + histamine => H+ + S-adenosyl-L-homocysteine + Nτ-methylhistamine (EC 2.1.1.8; HISTAMINE-N-METHYLTRANSFERASE-RXN)
   enzyme: histamine N-methyltransferase [Homo sapiens], encoded by HNMT (P50135); inhibited by metoprine, amodiaquine, S-adenosyl-L-homocysteine, tacrine, diphenhydramine
   enzyme: histamine N-methyltransferase [Rattus norvegicus], encoded by Hnmt (Q01984); activated by iodoacetamide (allosteric); inhibited by S-methyl-5'-thioadenosine, tyramine, p-hydroxymercuribenzoate, tacrine, tryptamine

Genes (3): ABP1, HNMT, Hnmt

Identifier: PWY-6181
Pathway class: Amide, Amidine, Amine, and Polyamine Degradation
Expected taxonomic range: Metazoa
Key reactions: histamine N-methyltransferase
